LOC440264 (hypothetical LOC440264)
Signalling relations curated in SPIKE. Organism: Homo sapiens.

- Interacts with: EIF4G1 [PMID 16556936]; SPPL3 (Y2H) [PMID 12674497]; UBXN2B (Y2H) [PMID 12674497]; SYNCRIP (Y2H) [PMID 12674497]; C1QBP (Y2H) [PMID 15231747]; EXOSC4 (Y2H) [PMID 15231747]; YBX1 (Y2H) [PMID 12674497]